GGACT (Homo sapiens): relations recorded in Comparative Toxicogenomics Database
Gene-to-gene relations here were derived automatically, often by joining two papers through a shared chemical. They need not mean that one gene acts on the other.

GGACT has its expression controlled by INS [PMID 28628672].
GGACT is affected by (+)-catechin [PMID 24763279]; 3-isobutyl-1-methyl-7H-xanthine [PMID 28628672]; Arsenic [PMID 25304211, 32525701]; avobenzone [PMID 31016361]; benzo[a]pyrene [PMID 32234424]; bisphenol F [PMID 28628672]; dexamethasone [PMID 28628672]; indometacin [PMID 28628672]; iron dichloride [PMID 35984750]; methylmercury chloride [PMID 28001369]; tunicamycin [PMID 29453283]; valproic acid [PMID 25979313, 28001369, 29154799].